TLR2‐ and TLR10‐mediated probiotic signalling
Distinctive probiotic features share common TLR2‐dependent signalling in intestinal epithelial cells. Diana Paveljšek, et al. Cell Microbiol. 2021 Jan;23(1):e13264. PMC7757178, F8

TLR2‐ and TLR10‐mediated probiotic signalling. TLR2‐dependent bacterial–cellular interactions presumably help to improve intestinal immune tolerance, reduce necrosis and enhance barrier integrity. Probiotic signalling through TLR10 probably blocks canonical NF‐κB cascades and promotes PI3/Akt pathway that reduces necrosis. Probiotics also mediate TLR2‐dependent PKC stabilisation of tight junctions and thus most likely contribute to the formation of the entire sealing complex and a stronger intestinal epithelial barrier. Akt, protein kinase B; IEC, intestinal epithelial cell; JAM, junction adhesion molecule; NF‐κB, nuclear factor kappa B; PI3K, phosphatidylinositol 3‐kinase; PKC, protein kinase C; TLR, Toll‐like receptor; ZO‐1, zonula occludens‐1

Candidate Homo sapiens genes, from OCR of the figure and alias matching: TLR10, F11R, PIK3CA, PIK3CB, PIK3CD, PIK3CG, PIK3R3, PIK3R4, PIK3R5, PIK3R6, PIK3R1, PIK3R2, AKT1, AKT2, AKT3, NFKB1
